MNXR204711: reaction in the MetaNetX namespace

Reaction: (9E)-tetradecenoic acid + acyl carrier protein = cis-tetradec-7-enoyl-[acyl-carrier protein] (n-C14:1) + H2O
Not balanced or not checked.
Compounds:
- (9E)-tetradecenoic acid (MNXM1364443; chebi:131381), C14H26O2, charge 0, SMILES CCCC/C=C/CCCCCCCC(=O)O
- acyl carrier protein (MNXM1563620; vmhM:ACP), H4S*, charge 0, SMILES [H]S[*]([H])([H])[H]
- cis-tetradec-7-enoyl-[acyl-carrier protein] (n-C14:1) (MNXM1560991; vmhM:tdeACP), C14H25OS*, charge 0, SMILES [*]SC(=O)CCCCCCC/C=C/CCCC
- H2O (WATER; mnx:WATER), H2O, charge 0, SMILES [H]O[H]

The same reaction in each source database:
- VMH FA141ACPH: Water + cis-tetradec-7-enoyl-[acyl-carrier protein] (n-C14:1) => h + acyl carrier protein + tetradecenoate (n-C14:1)
